Organism: Homo sapiens
Source: CORUM
Cell line: FTC-133 human follicular thyroid carcinoma cell line
Purification: anti tag coimmunoprecipitation; cosedimentation through density gradient
Reference: PMID 22711991

Subunits (2):
- CD44 (CD44 molecule (IN blood group)): CD44 antigen
- LRP1 (LDL receptor related protein 1): Prolow-density lipoprotein receptor-related protein 1

Complex: CD44-LRP1 complex
CD44 is routed through early endosomes toward lysosomes in a LRP1-dependent pathway. LRP1-mediated internalization of CD44 proceeds mostly via clathrin-coated pits.
Functions: receptor-mediated endocytosis; cell adhesion; membrane raft
Disease: LRP1-mediated endocytosis of CD44 controls tumor cell attachment.
